Relations of Homo sapiens SSX8P in Comparative Toxicogenomics Database, through Pathway Commons

SSX8P is affected by 5-aza-2'-deoxycytidine [PMID 21856257]; Arsenic Trioxide [PMID 25258189]; Resveratrol [PMID 23557933]; all-trans-retinoic acid [PMID 33167477]; rotenone [PMID 29955902].